# ITK
Organism: Homo sapiens
Identifier: Q08881
Protein name: Tyrosine-protein kinase ITK/TSK

Regulation collected from pathway and interaction resources:
ITK (Tyrosine-protein kinase ITK/TSK) activates ITK [HINT, HPRD, HPRD-phos, Kinexus, NetPath, PhosphoSite, SIGNOR, dbPTM, iPTMnet, phosphoELM; PMID 12163161, 14766749, 17192257, 20545945, 21391610, 22464456, 23935099, 24138940, 24767842, 24900590, 25455497, 7567982, 9820515, 12573241, 10636929, 12842872]
LCK (Tyrosine-protein kinase Lck) activates ITK [HPRD, HPRD-phos, PhosphoNetworks, PhosphoPoint, PhosphoSite, REACH, RLIMS-P, SIGNOR, Sparser, TCRcuration, Wang, dbPTM, iPTMnet, phosphoELM; PMID 15144186, 9312162, 12842872, 17192257, 17897671, 20305788, 23933134, 23946894, 23982207, 28516764, 28644030, 15771581, 19132916, 23109003, 19690332]
CD28 (T-cell-specific surface glycoprotein CD28) acts on ITK [HINT, HPRD, TCRcuration, Wang; PMID 7524075, 9317120, 10586033, 15144186, 8992971, 15771581, 19132916, 23109003, 9312162]
BTK (Tyrosine-protein kinase BTK) activates ITK [HPRD, Kinexus, PhosphoNetworks, PhosphoPoint, PhosphoSite, SIGNOR, iPTMnet, phosphoELM; PMID 11598012, 12445832, 12573241, 8629002, 8630736]
FYN (Tyrosine-protein kinase Fyn) acts on ITK [HINT, HPRD, PhosphoPoint, SPIKE, Wang; PMID 10636929, 8810341, 16713569]
SH2D2A (SH2 domain-containing protein 2A) acts on ITK [HPRD, REACH, Sparser; PMID 10587356, 20305788, 28644030]
ERBB2 (Receptor tyrosine-protein kinase erbB-2) acts on ITK [DOMINO, HINT, PhosphoPoint, SPIKE; PMID 16273093, 22973453]
ERBB3 (Receptor tyrosine-protein kinase erbB-3) acts on ITK [DOMINO, HINT, PhosphoPoint, SPIKE; PMID 16273093, 22973453]
GRB2 (Growth factor receptor-bound protein 2) activates ITK [HINT, HPRD, NetPath, Wang; PMID 10636929, 8985255]
SRC (Proto-oncogene tyrosine-protein kinase Src) acts on ITK [REACH, Sparser, Wang; PMID 17897671, 23982207]
HCK (Tyrosine-protein kinase HCK) acts on ITK [NetworKIN, Wang; PMID 17570479]
PTPN11 (Tyrosine-protein phosphatase non-receptor type 11) inhibits ITK [SIGNOR; PMID 33624224]
TEC (Tyrosine-protein kinase Tec) acts on ITK [HPRD, Kinexus, PhosphoSite, iPTMnet, phosphoELM; PMID 12573241]
Signalling regulators without a cited paper, each activates ITK: CD247, CD3D, CD3E, CD3G, CD4, CD80, CD86, CSK, FCER1A, FCER1G, HLA-DRA, HLA-DRB1, LYN, MS4A2, PIK3CA, PIK3CB, PIK3CD, PIK3CG, PIK3R1, PIK3R2, PIK3R3, PIK3R5, PRKCA, PRKCB, PRKCE, PRKCZ, SYK, TGFB1, TNF [Wang]; FGR [KEGG, Wang]; NCOA2 [KEGG]
FOXP3 (Forkhead box protein P3) regulates transcription of ITK [HTRIdb; PMID 20554955]
71748056 inhibits ITK [SIGNOR; PMID 24556163]
Small molecules without a cited paper, each acts on ITK: 10113978 [CancerDrugsDB]
Phosphorylation at Tyr180 by ITK [HPRD, KEA, PhosphoSite, RLIMS-P, SIGNOR, phosphoELM; PMID 12573241, 12842872, 17897671, 21747996]; BTK [HPRD, KEA, PhosphoNetworks, PhosphoSite, SIGNOR, phosphoELM; PMID 12573241]; TEC [HPRD, KEA, PhosphoSite, phosphoELM; PMID 12573241]
Phosphorylation at Tyr512 by LCK [HPRD, KEA, PhosphoNetworks, PhosphoSite, REACH, RLIMS-P, SIGNOR, Sparser, dbPTM, phosphoELM; PMID 15144186, 9312162, 12842872, 17192257, 17897671, 20305788, 23933134, 23946894, 23982207, 28516764, 28644030, 19690332]
Phosphorylation at Ser565 by ITK [HPRD, KEA, PhosphoSite, phosphoELM; PMID 17192257]
Binding partners, no direction known: EGFR [HINT, Lit-BM-17; PMID 24658140, 25402006]; HSP90AB1 [HINT, IntAct; PMID 32707033, 22939624]; IKBKG [InnateDB, Lit-BM-17; PMID 20098747]; SPRR2A [Lit-BM-17, SPIKE; PMID 18155796]

Intercellular roles and location: intracellular, receptor
NetPath pathways: B cell receptor (BCR); T Cell Receptor (TCR)
SignaLink pathways: Receptor tyrosine kinase; T-cell receptor